Relations of Homo sapiens TMEM260 in Comparative Toxicogenomics Database, through Pathway Commons

TMEM260 is affected by Vitamin E [PMID 19244175]; benzo[a]pyrene diol epoxide I [PMID 20018196]; bisphenol A [PMID 29275510, 31601247]; copper(II) sulfate [PMID 19549813]; hydralazine [PMID 17183730]; hydrogen peroxide [PMID 18951874]; perfluorononanoic acid [PMID 35266797]; silicon dioxide [PMID 25351596]; sodium arsenite [PMID 28595984, 34032870]; sunitinib [PMID 31533062]; theophylline [PMID 18951874]; valproic acid [PMID 17183730, 23179753, 28001369, 29154799].